Possible Homo sapiens genes, matched automatically to the figure's text: AIM2, CGAS, IRF3

Caption: Tumor-derived double-stranded DNA (dsDNA), which can be derived by genomic instability, activates AIM2 inflammasome and cGAS-STING signaling pathway. The AIM2 receptor consists of an N-terminal PYD, which is responsible for the recruitment of the adaptor protein apoptosis-associated speck-like protein containing a CARD (caspase recruitment domain) (ASC), and a C-terminal HIN domain, which is responsible for the recognition of and binding with the DNA. After the recognition of dsDNA in the cytoplasm, AIM2 binds to ASC and protease caspase-1 and/or caspase-4 to form the AIM2 inflammasome intracellular multiprotein complex, leading to the release of active IL-1-like cytokines. Tumor-derived dsDNA can also be sensed by the cyclic GMP-AMP synthase (cGAS). Upon its activation, cGAS produces cyclic 2′3′GMP-AMP (2′3′cGAMP), which acts as a second messenger to activate stimulator of interferon genes (STING). STING activation leads to the recruitment of the interferon regulatory factor 3 (IRF3), a transcription factor, which drives the expression of type I IFN
Paper: Role of the AIM2 Inflammasome in Cancer: Potential Therapeutic Strategies. Chiara Colarusso, et al. Biomedicines. 2025 Feb;13(2). PMC11852973, F1
Pathway figure: Tumor-derived double-stranded DNA (dsDNA), which can be derived by genomic instability, activates AIM2 inflammasome and cGAS-STING signaling pathway
